Reactions with no subsystem in Pseudomonas putida (part 7 of 7)
Subsystem of Nogales2020 - Genome-scale metabolic network of Pseudomonas putida (iJN1462) (BioModels BIOMD0000001093), a genome-scale metabolic model of Pseudomonas putida. It holds 1055 reactions and 483 genes.

903. Allantoin racemase
   Allantoin (alltn__R_c) <=> Allantoin (alltn_c)  (cytosol)
   Genes: PP_4310

904. 2 oxo 4 hydroxy 4 carboxy 5 ureidoimidazoline decarboxylase  alltn R producing
   5-Hydroxy-2-oxo-4-ureido-2,5-dihydro-1H-imidazole-5-carboxylate + H+ => Allantoin + CO2  (cytosol)
   Genes: PP_s0001

905. Toluene monooxygenase  pWW0, EC 1.14.13, 1.14.13.
   H+ + NADH + O2 + Toluene => Benzyl alcohol + H2O + NAD+  (cytosol)
   Genes: pWW0_129 and pWW0_130

906. 2-C-methyl-D-erythritol 4-phosphate cytidylyltransferase
   2-C-methyl-D-erythritol 4-phosphate + CTP => 4-(cytidine 5'-diphospho)-2-C-methyl-D-erythritol + Diphosphate  (cytosol)
   Genes: ispD [PP_1614]

907. Histidinol dehydrogenase, cytosol, EC 1.1.1.23
   H2O + L-Histidinol + 2 NAD+ => 4 H+ + L-Histidine + 2 NADH  (cytosol)
   Genes: hisD [PP_0966]

908. Inorganic diphosphatase
   H2O + Diphosphate => 2 Phosphate  (cytosol)
   Genes: ppa [PP_0538]

909. Nucleoside-diphosphatase (dUDP), EC 3.6.1.23
   DUDP + H2O => DUMP + H+ + Phosphate  (cytosol)
   Genes: dut [PP_5286]

910. 1,3-propanediol dehydrogenase
   H+ + L-Lactaldehyde + NADPH <=> 1,3-Propanediol + NADP+  (cytosol)
   Genes: yqhD [PP_2492]

911. 4 Hydroxypentanoate CoA ligase
   4 Hydroxypentanoate + ATP + CoA => 4 Hydroxypentanoyl CoA + AMP + Diphosphate  (cytosol)
   Genes: PP_2795

912. 4 Hydroxypentanoyl CoA kinase
   4 Hydroxypentanoyl CoA + ATP => 4 Phosphooxypentanoyl CoA + ADP + H+  (cytosol)
   Genes: PP_2791 and PP_2792

913. 4 (Phosphooxy pentanoyl CoA mutase
   4 Phosphooxypentanoyl CoA => 3 Pentenoyl CoA + Phosphate  (cytosol)
   Genes: PP_2793

914. 4 (Phosphooxy pentanoyl CoA mutase
   3 Pentenoyl CoA <=> 2 Pentenoyl CoA  (cytosol)
   Genes: PP_2793

915. 4 (Phosphooxy pentanoyl CoA mutase
   2 Pentenoyl CoA + H2O => 3-Hydroxypentoyl-CoA  (cytosol)
   Genes: PP_2793

916. 3-hydroxyacyl-CoA dehydrogenase (3-hydroxyacyl-CoA dehydrogenase (3-oxovaleryl-CoA))
   3-Hydroxypentoyl-CoA + NAD+ => 3-Ocopentanoyl-CoA + H+ + NADH  (cytosol)
   Genes: fadBA [PP_2214] or fadB [PP_2136]

917. Acetyl-CoA C-acyltransferase (3-oxovaleryl-CoA)
   3-Ocopentanoyl-CoA + CoA => Acetyl-CoA + Propanoyl-CoA  (cytosol)
   Genes: pcaF-II [PP_2137] or PP_2215

918. 3R 3 Hydroxypentanoyl CoA reductase
   3-Hydroxypentoyl-CoA + NADP+ => 3 Oxopentanoyl CoA + H+ + NADPH  (cytosol)
   Genes: fadB [PP_2136]

919. 3 Oxopentanoyl CoA thiolase
   3 Oxopentanoyl CoA + CoA => Acetyl-CoA + Propanoyl-CoA  (cytosol)
   Genes: pcaF-II [PP_2137]

920. Aldehyde dehydrogenase (propanal, NADP)
   H2O + NADP+ + Propanal => 2 H+ + NADPH + Propionate (n-C3:0)  (cytosol)
   Genes: yqhD [PP_2492]

921. Arginine racemase
   L-Arginine <=> D-Arginine  (cytosol)
   Genes: alr [PP_3722]

922. D Amino acid dehydrogenase  arg D
   D-Arginine + FAD + H2O => 2-Oxoarginine + FADH2 + Ammonium  (cytosol)
   Genes: dadA-II [PP_5270] or dadA-I [PP_4434] or dauA [PP_2246]

923. Baeyer-villiger monooxygenase
   H+ + 2 Nonanone + NADPH + O2 => H2O + Heptyl acetate + NADP+  (cytosol)
   Genes: ethA [PP_2805]

924. Baeyer-villiger monooxygenase
   2 Decanone + H+ + NADPH + O2 => H2O + NADP+ + Octyl acetate  (cytosol)
   Genes: ethA [PP_2805]

925. Baeyer-villiger monooxygenase
   3 Decanone + H+ + NADPH + O2 => 0.5 Ethyl octanoate + H2O + 0.5 Heptyl propionate + NADP+  (cytosol)
   Genes: ethA [PP_2805]

926. Baeyer-villiger monooxygenase
   4 Decanone + H+ + NADPH + O2 => H2O + Hexyl butirate + NADP+  (cytosol)
   Genes: ethA [PP_2805]

927. Baeyer-villiger monooxygenase
   H+ + NADPH + O2 + 2 Undecanone => H2O + 0.22 Methyl decanoate + NADP+ + 0.78 Nonyl acetate  (cytosol)
   Genes: ethA [PP_2805]

928. NADPH-dependent curcumin reductase
   Curcumin + H+ + NADPH => Dihydrocurcumin + NADP+  (cytosol)
   Genes: curA [PP_2476]

929. NADPH-dependent dihydrocurcumin reductase
   Dihydrocurcumin + H+ + NADPH => NADP+ + Tetrahydrocurcumin  (cytosol)
   Genes: curA [PP_2476]

930. Levulinate CoA ligase
   4 Oxopentanoate + ATP + CoA => 4 Oxopentanoyl CoA + AMP + Diphosphate  (cytosol)
   Genes: PP_2795

931. 4 Oxopentanoyl CoA 4 dehydrogenase (NAD)
   4 Oxopentanoyl CoA + H+ + NADH => 4 Hydroxypentanoyl CoA + NAD+  (cytosol)
   Genes: PP_2794

932. 4 Oxopentanoyl CoA 4 dehydrogenase (NADP)
   4 Oxopentanoyl CoA + H+ + NADPH => 4 Hydroxypentanoyl CoA + NADP+  (cytosol)
   Genes: PP_2794

933. 5 dehydro 4 deoxyglucarate dehydratase   decarboxylating
   5-Dehydro-4-deoxy-D-glucarate + H+ => 2 5 Dioxopentanoate + CO2 + H2O  (cytosol)
   Genes: kdgD [PP_3599]

934. Adentylate kinase (GTP), EC 2.7.4.10, 2.7.4.4
   AMP + GTP <=> ADP + GDP  (cytosol)
   Genes: adk [PP_1506]

935. ADPribose diphosphatase, EC 3.6.1.13
   ADPribose + H2O => AMP + 2 H+ + Alpha-D-Ribose 5-phosphate  (cytosol)
   Genes: nudF [PP_4919] or nudE [PP_0260]

936. N-Acetyl-D-glucosamine(anhydrous)N-Acetylmuramyl-tetrapeptide amidase
   N-Acetyl-D-glucosamine(anhydrous)N-Acetylmuramyl-tetrapeptide + H2O => L-alanine-D-glutamate-meso-2,6-diaminoheptanedioate-D-alanine + N-Acetyl-D-glucosamine(anhydrous)N-Acetylmuramic acid  (cytosol)
   Genes: ampD [PP_0789]

937. UDP-N-acetylmuramate:L-alanyl-gamma-D-glutamyl-meso-diaminopimelate-D-alanine ligase
   L-alanine-D-glutamate-meso-2,6-diaminoheptanedioate-D-alanine + ATP + UDP-N-acetylmuramate => ADP + H+ + Phosphate + UDP-N-acetylmuramoyl-L-alanyl-D-gamma-glutamyl-meso-2,6-diaminopimelate-D-alanine  (cytosol)
   Genes: mpl [PP_0547]

938. UDP-N-acetylmuramoyl-L-alanyl-D-gamma-glutamyl-meso-2,6-diaminopimelate-D-alanine L,D-carboxypeptidase
   H2O + UDP-N-acetylmuramoyl-L-alanyl-D-gamma-glutamyl-meso-2,6-diaminopimelate-D-alanine => D-Alanine + UDP-N-acetylmuramoyl-L-alanyl-D-gamma-glutamyl-meso-2,6-diaminopimelate  (cytosol)
   Genes: PP_4799

939. Tetrapeptide L,D-carboxypeptidase
   L-alanine-D-glutamate-meso-2,6-diaminoheptanedioate-D-alanine + H2O => L-alanine-D-glutamate-meso-2,6-diaminoheptanedioate + D-Alanine  (cytosol)
   Genes: PP_4799

940. UDP-N-acetylmuramate:L-alanyl-gamma-D-glutamyl-meso-diaminopimelate ligase
   L-alanine-D-glutamate-meso-2,6-diaminoheptanedioate + ATP + UDP-N-acetylmuramate => ADP + H+ + Phosphate + UDP-N-acetylmuramoyl-L-alanyl-D-gamma-glutamyl-meso-2,6-diaminopimelate  (cytosol)
   Genes: mpl [PP_0547]

941. N-Acetyl-D-glucosamine(anhydrous)N-Acetylmuramyl beta -1,4-N-acetylglucosaminidase
   N-Acetyl-D-glucosamine(anhydrous)N-Acetylmuramic acid + H2O => N-Acetyl-D-glucosamine + 1,6-anhydrous-N-Acetylmuramate  (cytosol)
   Genes: nagZ [PP_2145]

942. 1,6-anhydrous-N-Acetylmuramate kinase
   1,6-anhydrous-N-Acetylmuramate + ATP + H2O => N-acetylmuramate 6-phosphate + ADP + H+  (cytosol)
   Genes: anmK [PP_0434]

943. N-Acetyl-D-glucosamine(anhydrous)N-Acetylmuramyl-tetrapeptide L,D-carboxypeptidase
   N-Acetyl-D-glucosamine(anhydrous)N-Acetylmuramyl-tetrapeptide + H2O => D-Alanine + N-Acetyl-D-glucosamine(anhydrous)N-Acetylmuramyl-tripeptide  (cytosol)
   Genes: PP_4799

944. N-Acetyl-D-glucosamine(anhydrous)N-Acetylmuramyl-tripeptide amidase
   N-Acetyl-D-glucosamine(anhydrous)N-Acetylmuramyl-tripeptide + H2O => L-alanine-D-glutamate-meso-2,6-diaminoheptanedioate + N-Acetyl-D-glucosamine(anhydrous)N-Acetylmuramic acid  (cytosol)
   Genes: ampD [PP_0789]

945. N-Acetyl-D-glucosamine(anhydrous)N-Acetylmuramyl-tripeptide beta -1,4-N-acetylglucosaminidase
   N-Acetyl-D-glucosamine(anhydrous)N-Acetylmuramyl-tripeptide + H2O => N-Acetyl-D-glucosamine + 1,6-anhydrous-N-Acetylmuramyl-tripeptide  (cytosol)
   Genes: nagZ [PP_2145]

946. Anhydrous-N-Acetylmuramyl-tripeptide amidase
   1,6-anhydrous-N-Acetylmuramyl-tripeptide + H2O => L-alanine-D-glutamate-meso-2,6-diaminoheptanedioate + 1,6-anhydrous-N-Acetylmuramate  (cytosol)
   Genes: ampD [PP_0789]

947. N-Acetyl-D-glucosamine(anhydrous)N-Acetylmuramyl-tetrapeptide beta -1,4-N-acetylglucosaminidase
   N-Acetyl-D-glucosamine(anhydrous)N-Acetylmuramyl-tetrapeptide + H2O => N-Acetyl-D-glucosamine + 1,6-anhydrous-N-Acetylmuramyl-tetrapeptide  (cytosol)
   Genes: nagZ [PP_2145]

948. Anhydrous-N-Acetylmuramyl-tetrapeptide amidase
   1,6-anhydrous-N-Acetylmuramyl-tetrapeptide + H2O => L-alanine-D-glutamate-meso-2,6-diaminoheptanedioate-D-alanine + 1,6-anhydrous-N-Acetylmuramate  (cytosol)
   Genes: ampD [PP_0789]

949. Anhydrous-N-Acetylmuramyl-tetrapeptide L,D-carboxypeptidase
   1,6-anhydrous-N-Acetylmuramyl-tetrapeptide + H2O => D-Alanine + 1,6-anhydrous-N-Acetylmuramyl-tripeptide  (cytosol)
   Genes: PP_4799

950. Aldehyde dehydrogenase (propanal, NADP)
   H2O + NADP+ + Propanal => 2 H+ + NADPH + Propionate (n-C3:0)  (cytosol)

951. Alginate C5 mannuronate epimerase
   Prealginate KT2440 beta 1 4 linked copolymers of beta D mannuronic acid 5 units <=> Beta 1 4 glycosidic 4 beta D mannuronic 1L guluronic acid  (periplasm)
   Genes: algG [PP_1283]

952. Alginate C5 mannuronate epimerase
   Prealginate KT2440 beta 1 4 linked copolymers of beta D mannuronic acid 5 units <=> Beta 1 4 glycosidic 3 beta D mannuronic 2L guluronic acid  (periplasm)
   Genes: algG [PP_1283]

953. Alginate C5 mannuronate epimerase
   Prealginate KT2440 beta 1 4 linked copolymers of beta D mannuronic acid 5 units <=> Beta 1 4 glycosidic 2 beta D mannuronic 3L guluronic acid  (periplasm)
   Genes: algG [PP_1283]

954. Alginate C5 mannuronate epimerase
   Prealginate KT2440 beta 1 4 linked copolymers of beta D mannuronic acid 5 units <=> Beta 1 4 glycosidic 1 beta D mannuronic 4L guluronic acid  (periplasm)
   Genes: algG [PP_1283]

955. Alginate C5 mannuronate epimerase
   Prealginate KT2440 beta 1 4 linked copolymers of beta D mannuronic acid 5 units <=> Prealginate KT2440 beta 1 4 linked copolymers of bL guluronic acid 5 units  (periplasm)
   Genes: algG [PP_1283]

956. Alginate C5 mannuronate epimerase
   Polymer 5 units of D mannuronate 4 units acetylated <=> Alginate 4 units of acetylated D mannuronate and one unit ofL guluronate  (periplasm)
   Genes: algG [PP_1283]

957. Alginate C5 mannuronate epimerase
   Polymer 5 units of D mannuronate 3 units acetylated <=> Alginate 3 units of acetylated D mannuronate and 2 units ofL guluronate  (periplasm)
   Genes: algG [PP_1283]

958. Alginate C5 mannuronate epimerase
   Polymer 5 units of D mannuronate 2 units acetylated <=> Alginate 2 units of acetylated D mannuronate and 3 units ofL guluronate  (periplasm)
   Genes: algG [PP_1283]

959. L-allo-threonine dehydrogenase, EC 1.1.1.381
   L-Allo-threonine + NADP+ <=> L-2-Amino-3-oxobutanoate + H+ + NADPH  (cytosol)
   Genes: ydfG [PP_4862]

960. L-2-amino-3-oxobutanoate decarboxylation (spontaneous), EC 1.1.1.381
   L-2-Amino-3-oxobutanoate + H+ => Aminoacetone + CO2  (cytosol)
   Genes: PP_s0001

961. ATP amine hydrolysis (spontaneous), EC 3.5.4.17, 3.5.4.18
   ATP + H2O + H+ => ITP + Ammonium  (cytosol)
   Genes: PP_s0001

962. Adentylate kinase (ITP)
   AMP + ITP <=> ADP + IDP  (cytosol)
   Genes: adk [PP_1506]

963. Beta Alaninamide amidohydrolase
   Beta Alaninamide + H2O => Beta-Alanine + Ammonium  (cytosol)
   Genes: ramA [PP_3846] or PP_3844

964. Cobalamin biosynthesis
   Reduced FMN + H2O + O2 => 5,6-Dimethylbenzimidazole + 1,2-Dioxopropanoic acid + D-Erythrose 4-phosphate + Urea  (cytosol)
   Genes: bluB [PP_1674]

965. R R  butanediol dehydrogenase, EC 1.1.1.4
   R R 2 3 Butanediol + NAD+ <=> R Acetoin + H+ + NADH  (cytosol)
   Genes: bdhA [PP_0552]

966. Acetoin dehydrogenase
   R Acetoin + CoA + NAD+ => Acetaldehyde + Acetyl-CoA + H+ + NADH  (cytosol)
   Genes: acoA [PP_0555] and acoB [PP_0554] and acoC [PP_0553] and PP_0556

967. Carboxymycobactin reductase  fadh
   FADH2 + 2 Iron(III) chelated carboxymycobactin T (R=8 carbon, final carbon is carboxyl group) => 2 Carboxymycobactin T (R=8 carbon, final carbon is carboxyl group) + FAD + 2 Fe2+ + 2 H+  (cytosol)

968. Carboxymycobactin reductase  fmn
   2 Iron(III) chelated carboxymycobactin T (R=8 carbon, final carbon is carboxyl group) + Reduced FMN => 2 Carboxymycobactin T (R=8 carbon, final carbon is carboxyl group) + 2 Fe2+ + FMN + 2 H+  (cytosol)

969. Carboxymycobactin Fe loading reaction  spontaneous
   Carboxymycobactin T (R=8 carbon, final carbon is carboxyl group) + Iron (Fe3+) => Iron(III) chelated carboxymycobactin T (R=8 carbon, final carbon is carboxyl group)  (extracellular space)
   Genes: PP_s0001

970. Coniferyl alcohol dehydrogenase
   Coniferol + NAD+ => Coniferyl aldehyde + H+ + NADH  (cytosol)
   Genes: calA [PP_2426]

971. Precorrin 3A + Oxygen <=> Precorrin 3B (NAD)
   2 H+ + NADH + O2 + Precorrin 3 A => H2O + NAD+ + Precorrin 3B  (cytosol)
   Genes: cobG [PP_4829]

972. Enoyl CoA hydratasealdolase
   P coumaroyl CoA C30H38N7O18P3S1 + H2O => 4-Hydroxybenzaldehyde + Acetyl-CoA  (cytosol)
   Genes: PP_3358

973. Cyclic pyranopterin monophosphate synthase, EC 4.1.99.18
   GTP + H2O => Cyclic pyranopterin monophosphate + Diphosphate  (cytosol)
   Genes: (PP_1969 and moaC [PP_1292]) or (PP_2482 and moaC [PP_1292]) or (moaA [PP_4597] and moaC [PP_1292])

974. D Amino acid dehydrogenase  tyr D
   FAD + H2O + D Tyrosine => 3-(4-Hydroxyphenyl)pyruvate + FADH2 + Ammonium  (cytosol)
   Genes: dadA-II [PP_5270] or dadA-I [PP_4434] or dauA [PP_2246]

975. D Amino acid dehydrogenase  val D
   FAD + H2O + D Valine => 3-Methyl-2-oxobutanoate + FADH2 + Ammonium  (cytosol)
   Genes: dadA-II [PP_5270] or dadA-I [PP_4434] or dauA [PP_2246]

976. 2-oxoisovalerate dehydrogenase (acylating; 3-methyl-2-oxobutanoate), EC 1.2.1.25
   3-Methyl-2-oxobutanoate + CoA + NAD+ => CO2 + Isobutyryl-CoA + NADH  (cytosol)
   Genes: (bkdAA [PP_4401] and bkdAB [PP_4402]) and bkdB [PP_4403] and lpdV [PP_4404]

977. Acyl CoA dehydrogenase  isobutyryl CoA, EC 1.3.99.2
   2 Isobutyryl-CoA + O2 => 2 2-Methylprop-2-enoyl-CoA + 2 H2O  (cytosol)

978. D Amino acid dehydrogenase  leu D
   FAD + H2O + D Leucine => 4-Methyl-2-oxopentanoate + FADH2 + Ammonium  (cytosol)
   Genes: dadA-II [PP_5270] or dadA-I [PP_4434] or dauA [PP_2246]

979. D Amino acid dehydrogenase  orn D
   FAD + H2O + D-Ornithine => 5-Amino-2-oxopentanoate + FADH2 + Ammonium  (cytosol)
   Genes: dadA-II [PP_5270] or dadA-I [PP_4434] or dauA [PP_2246]

980. 1 Pyrroline 2 carboxylate cyclation
   5-Amino-2-oxopentanoate <=> 1-Pyrroline-2-carboxylate + H2O + H+  (cytosol)
   Genes: PP_s0001

981. Delta1 piperideine 2 carboxylate reductase
   1-Pyrroline-2-carboxylate + 2 H+ + NADPH => NADP+ + L-Proline  (cytosol)
   Genes: dpkA [PP_3591]

982. D Amino acid dehydrogenase  pro D
   FAD + D-Proline => 1-Pyrroline-2-carboxylate + FADH2 + H+  (cytosol)
   Genes: dadA-II [PP_5270] or dadA-I [PP_4434] or dauA [PP_2246]

983. D Amino acid dehydrogenase  ser D
   FAD + H2O + D-Serine => FADH2 + Hydroxypyruvate + Ammonium  (cytosol)
   Genes: dadA-II [PP_5270] or dadA-I [PP_4434]

984. Beta alanine L alanine dipeptidase
   Beta alanylL alanine + H2O => D-Alanine + L-Alanine  (cytosol)
   Genes: PP_3844

985. Beta alanine beta alanine dipeptidase
   Beta alanyl beta alanine + H2O => 2 D-Alanine  (cytosol)
   Genes: PP_3844

986. Beta alanine L glycine dipeptidase
   Beta alanylL glycine + H2O => D-Alanine + Glycine  (cytosol)
   Genes: PP_3844

987. Beta alanine L leucine dipeptidase
   Beta alanylL leucine + H2O => D-Alanine + L-Leucine  (cytosol)
   Genes: PP_3844

988. DATP amine hydrolysis (spontaneous)
   DATP + H2O + H+ => DITP(4-) + Ammonium  (cytosol)
   Genes: PP_s0001

989. 1 4 diguanidinobutane amidinohydrolase
   1 4 Diguanidinobutane + H2O => Agmatine + Urea  (cytosol)

990. DsbC:glutathione thiotransferase
   Protein disulfide isomerase II (oxidized) + 2 Reduced glutathione => Protein disulfide isomerase II (reduced) + Oxidized glutathione  (periplasm)
   Genes: dsbC [PP_1469]

991. DsbD reductase
   Fused thiol:disulfide interchange protein (oxidized) + Reduced thioredoxin => Fused thiol:disulfide interchange protein (reduced) + Oxidized thioredoxin  (cytosol)
   Genes: (dsbD-I [PP_0561] and trxA [PP_5215]) or (dsbD-I [PP_0561] and trx [PP_0510]) or (dsbD-I [PP_0561] and trxC [PP_5069]) or (dsbD-II [PP_4235] and trxA [PP_5215]) or (dsbD-II [PP_4235] and trx [PP_0510]) or (dsbD-II [PP_4235] and trxC [PP_5069])

992. DsbG:glutathione thiotransferase
   Periplasmic disulfide isomerase/thiol-disulphide oxidase (oxidized) + 2 Reduced glutathione => Periplasmic disulfide isomerase/thiol-disulphide oxidase (reduced) + Oxidized glutathione  (periplasm)
   Genes: dsbG [PP_4237]

993. Dihydrothymin dehydrogenase (NADP), EC 1.3.1.2
   5,6-Dihydrothymine + NADP+ <=> H+ + NADPH + Thymine  (cytosol)
   Genes: pydA [PP_4038] and pydX [PP_4037]

994. Enoyl-[acyl-carrier-protein] reductase (NADPH) (n-C10:0), EC 2.3.1.86
   H+ + NADPH + Trans-Dec-2-enoyl-[acyl-carrier protein] => Decanoyl-ACP (n-C10:0ACP) + NADP+  (cytosol)

995. Fatty-acyl-ACP hydrolase, EC 3.1.2.21
   Decanoyl-ACP (n-C10:0ACP) + H2O => Acyl carrier protein + Decanoate (n-C10:0) + H+  (cytosol)
   Genes: PP_0922

996. 3-oxoacyl-[acyl-carrier-protein] synthase (n-C12:0), EC 2.3.1.86
   Decanoyl-ACP (n-C10:0ACP) + H+ + Malonyl-[acyl-carrier protein] => 3-Oxododecanoyl-[acyl-carrier protein] + Acyl carrier protein + CO2  (cytosol)
   Genes: fabF [PP_1916] or fabB [PP_4175] or PP_3303

997. Enoyl-[acyl-carrier-protein] reductase (NADPH) (n-C12:0), EC 2.3.1.86
   H+ + NADPH + Trans-Dodec-2-enoyl-[acyl-carrier protein] => Dodecanoyl-ACP (n-C12:0ACP) + NADP+  (cytosol)

998. Acyl-(acyl carrier protein):phosphate acyltransferase (C12:0)
   Dodecanoyl-ACP (n-C12:0ACP) + H+ + Phosphate => Acyl carrier protein + Dodecanoly-phosphate (n-C12:0)  (cytosol)
   Genes: acpP [PP_1915] and plsX [PP_1912]

999. Fatty-acyl-ACP hydrolase, EC 3.1.2.21
   Dodecanoyl-ACP (n-C12:0ACP) + H2O => Acyl carrier protein + Dodecanoate (n-C12:0) + H+  (cytosol)
   Genes: PP_0922

1000. 3-oxoacyl-[acyl-carrier-protein] synthase (n-C14:0), EC 2.3.1.86
   Dodecanoyl-ACP (n-C12:0ACP) + H+ + Malonyl-[acyl-carrier protein] => 3-Oxotetradecanoyl-[acyl-carrier protein] + Acyl carrier protein + CO2  (cytosol)
   Genes: fabF [PP_1916] or fabB [PP_4175] or PP_3303

1001. Enoyl-[acyl-carrier-protein] reductase (NADPH) (n-C14:0), EC 2.3.1.86
   H+ + NADPH + Trans-Tetradec-2-enoyl-[acyl-carrier protein] => Myristoyl-ACP (n-C14:0ACP) + NADP+  (cytosol)

1002. Acyl-(acyl carrier protein):phosphate acyltransferase (C14:0)
   H+ + Myristoyl-ACP (n-C14:0ACP) + Phosphate => Acyl carrier protein + Tetradecanoyl-phosphate (n-C14:0)  (cytosol)
   Genes: acpP [PP_1915] and plsX [PP_1912]

1003. Fatty-acyl-ACP hydrolase, EC 3.1.2.14
   H2O + Myristoyl-ACP (n-C14:0ACP) => Acyl carrier protein + H+ + Tetradecanoate (n-C14:0)  (cytosol)
   Genes: PP_0922

1004. 3-oxoacyl-[acyl-carrier-protein] synthase (n-C16:0), EC 2.3.1.86
   H+ + Malonyl-[acyl-carrier protein] + Myristoyl-ACP (n-C14:0ACP) => 3-Oxohexadecanoyl-[acyl-carrier protein] + Acyl carrier protein + CO2  (cytosol)
   Genes: fabF [PP_1916] or fabB [PP_4175] or PP_3303

1005. Enoyl-[acyl-carrier-protein] reductase (NADPH) (n-C16:0), EC 1.3.1.10
   H+ + NADPH + Trans-Hexadec-2-enoyl-[acyl-carrier protein] => NADP+ + Palmitoyl-ACP (n-C16:0ACP)  (cytosol)

1006. 2 acyl acyl carrier protein glycerophospho glycerol acyltransferase  n C160
   2-Acyl-sn-glycero-3-phosphoglycerol (n-C16:0) + Palmitoyl-ACP (n-C16:0ACP) => Acyl carrier protein + Phosphatidylglycerol (dihexadecanoyl, n-C16:0)  (cytosol)
   Genes: PP_1700

1007. 2 acyl acyl carrier protein glycerophospho glycerol acyltransferase  n C160
   2-Acyl-sn-glycero-3-phosphoethanolamine (n-C16:0) + Palmitoyl-ACP (n-C16:0ACP) => Acyl carrier protein + Phosphatidylethanolamine (dihexadecanoyl, n-C16:0)  (cytosol)
   Genes: PP_1700

1008. Acyl-(acyl carrier protein):phosphate acyltransferase (C16:0)
   H+ + Palmitoyl-ACP (n-C16:0ACP) + Phosphate => Acyl carrier protein + Hexadecanoyl-phosphate (n-C16:0)  (cytosol)
   Genes: acpP [PP_1915] and plsX [PP_1912]

1009. Fatty-acyl-ACP hydrolase, EC 3.1.2.14
   H2O + Palmitoyl-ACP (n-C16:0ACP) => Acyl carrier protein + H+ + Hexadecanoate (n-C16:0)  (cytosol)
   Genes: PP_0922

1010. 3-oxoacyl-[acyl-carrier-protein] synthase (n-C18:0), EC 2.3.1.41
   H+ + Malonyl-[acyl-carrier protein] + Palmitoyl-ACP (n-C16:0ACP) => 3-Oxooctadecanoyl-[acyl-carrier protein] + Acyl carrier protein + CO2  (cytosol)
   Genes: fabB [PP_4175]

1011. 3-oxoacyl-[acyl-carrier-protein] reductase (n-C18:0), EC 1.1.1.100
   3-Oxooctadecanoyl-[acyl-carrier protein] + H+ + NADPH <=> (R)-3-Hydroxyoctadecanoyl-[acyl-carrier protein] + NADP+  (cytosol)
   Genes: fabG [PP_1914]

1012. Enoyl-[acyl-carrier-protein] reductase (NADPH) (n-C18:0), EC 1.3.1.10
   H+ + NADPH + Trans-octadec-2-enoyl-[acyl-carrier protein] => NADP+ + Octadecanoyl-ACP (n-C18:0ACP)  (cytosol)

1013. 2 acyl acyl carrier protein glycerophospho glycerol acyltransferase  n C160
   2-Acyl-sn-glycero-3-phosphoglycerol (n-C18:0) + Octadecanoyl-ACP (n-C18:0ACP) => Acyl carrier protein + Phosphatidylglycerol (dioctadecanoyl, n-C18:0)  (cytosol)
   Genes: PP_1700

1014. 2 acyl acyl carrier protein glycerophospho glycerol acyltransferase  n C160
   2-Acyl-sn-glycero-3-phosphoethanolamine (n-C18:0) + Octadecanoyl-ACP (n-C18:0ACP) => Acyl carrier protein + Phosphatidylethanolamine (dioctadecanoyl, n-C18:0)  (cytosol)
   Genes: PP_1700

1015. Acyl-(acyl carrier protein):phosphate acyltransferase (C18:0)
   H+ + Octadecanoyl-ACP (n-C18:0ACP) + Phosphate => Acyl carrier protein + Octadecanoyl-phosphate (n-C18:0)  (cytosol)
   Genes: acpP [PP_1915] and plsX [PP_1912]

1016. Enoyl-[acyl-carrier-protein] reductase (NADPH) (n-C6:0), EC 2.3.1.86
   H+ + NADPH + Trans-Hex-2-enoyl-[acyl-carrier protein] => Hexanoyl-ACP (n-C6:0ACP) + NADP+  (cytosol)

1017. 3-oxoacyl-[acyl-carrier-protein] synthase (n-C8:0), EC 2.3.1.86
   H+ + Hexanoyl-ACP (n-C6:0ACP) + Malonyl-[acyl-carrier protein] => 3-Oxooctanoyl-[acyl-carrier protein] + Acyl carrier protein + CO2  (cytosol)
   Genes: fabF [PP_1916] or fabB [PP_4175] or PP_3303

1018. Enoyl-[acyl-carrier-protein] reductase (NADPH) (n-C8:0), EC 2.3.1.86
   H+ + NADPH + Trans-Oct-2-enoyl-[acyl-carrier protein] => NADP+ + Octanoyl-ACP (n-C8:0ACP)  (cytosol)

1019. Fatty-acyl-ACP hydrolase, EC 3.1.2.21
   H2O + Octanoyl-ACP (n-C8:0ACP) => Acyl carrier protein + H+ + Octanoate (n-C8:0)  (cytosol)
   Genes: PP_0922

1020. Lipoyl(octanoyl) transferase
   H+ + Octanoyl-ACP (n-C8:0ACP) => Acyl carrier protein + Octanoate (protein bound)  (cytosol)
   Genes: lipB [PP_4801]

1021. 3-oxoacyl-[acyl-carrier-protein] synthase (n-C10:0), EC 2.3.1.86
   H+ + Malonyl-[acyl-carrier protein] + Octanoyl-ACP (n-C8:0ACP) => 3-Oxodecanoyl-[acyl-carrier protein] + Acyl carrier protein + CO2  (cytosol)
   Genes: fabF [PP_1916] or fabB [PP_4175] or PP_3303

1022. 3-hydroxyisobutyryl-CoA hydrolase, EC 3.1.2.4
   (S)-3-Hydroxyisobutyryl-CoA + H2O => 3-Hydroxy-2-methylpropanoate + CoA + H+  (cytosol)

1023. 3-hydroxyisobutyrate dehydrogenase, EC 1.1.1.35
   3-Hydroxy-2-methylpropanoate + NAD+ => H+ + (S)-Methylmalonate semialdehyde + NADH  (cytosol)
   Genes: mmsB [PP_4666]

1024. 3-Hydroxy-L-tyrosine carboxy-lyase, EC 4.1.1.28
   3,4-Dihydroxy-L-phenylalanine + H+ => CO2 + Dopamine  (cytosol)
   Genes: PP_2552

1025. Benzaldehyde dehydrogenase, EC 1.2.1.3, 1.2.1.28, 1.2.1.7
   3-Methylbenzaldehyde + H2O + NAD+ => 2 H+ + M-toluate + NADH  (cytosol)
   Genes: pWW0_131

1026. 3-oxoacyl-[acyl-carrier-protein] reductase (n-C4:0), EC 1.1.1.100
   Acetoacetyl-ACP + H+ + NADPH <=> (3R)-3-Hydroxyacyl-[acyl-carrier protein] + NADP+  (cytosol)
   Genes: fabG [PP_1914]

1027. 3-hydroxyacyl-[acyl-carrier-protein] dehydratase (n-C4:0), EC 4.2.1.58
   (3R)-3-Hydroxyacyl-[acyl-carrier protein] => But-2-enoyl-[acyl-carrier protein] + H2O  (cytosol)
   Genes: fabZ [PP_1602] or fabA [PP_4174]

1028. Enoyl-[acyl-carrier-protein] reductase (NADPH) (n-C4:0), EC 2.3.1.86
   But-2-enoyl-[acyl-carrier protein] + H+ + NADPH => Butyryl-ACP (n-C4:0ACP) + NADP+  (cytosol)

1029. 3-oxoacyl-[acyl-carrier-protein] synthase (n-C6:0), EC 2.3.1.86
   Butyryl-ACP (n-C4:0ACP) + H+ + Malonyl-[acyl-carrier protein] => 3-Oxohexanoyl-[acyl-carrier protein] + Acyl carrier protein + CO2  (cytosol)
   Genes: fabF [PP_1916] or fabB [PP_4175] or PP_3303

1030. 4 hydroxyproline epimerase
   Trans 4 Hydroxy L proline <=> Cis 4 Hydroxy D proline  (cytosol)
   Genes: prpA [PP_1258]

1031. Cis 4 hydroxy D proline oxidase
   Cis 4 Hydroxy D proline + 2 Ferricytochrome c => 1 pyrroline 4 hydroxy 2 carboxylate + 2 Ferrocytochrome c + H+  (cytosol)
   Genes: PP_1255

1032. 1 Pyrroline 4 hydroxy 2 carboxylate aminohydrolase  decyclizing
   1 pyrroline 4 hydroxy 2 carboxylate + H2O + H+ => 2 5 Dioxopentanoate + Ammonium  (cytosol)
   Genes: PP_1257

1033. Benzaldehyde dehydrogenase, EC 1.2.1.3, 1.2.1.28, 1.2.1.7
   P-methylbenzaldehyde + H2O + NAD+ => 2 H+ + NADH + P-toluate  (cytosol)
   Genes: pWW0_131

1034. 4 oxalocrotonate decarboxylase
   H+ + 4-oxalocrotonate => CO2 + 2-Oxopent-4-enoate  (cytosol)
   Genes: pWW0_091

1035. R 3 Hydroxyacid Acyl CoA Synthetase  C160
   3 Hydroxyhexadecanoic acid + ATP + CoA => 3 Hydroxyhexadecanoyl CoA + AMP + Diphosphate  (cytosol)
   Genes: PP_0763 or (fadD-I [PP_4549] or fadD-II [PP_4550])

1036. R hydroxy acyl CoA thioesterase  C160
   3 Hydroxyhexadecanoyl CoA + H2O => 3 Hydroxyhexadecanoic acid + CoA + H+  (cytosol)
   Genes: tesB [PP_4762]

1037. 1-hydroxy-2-methyl-2-(E)-butenyl 4-diphosphate reductase (dmpp), EC 1.17.1.2
   1-hydroxy-2-methyl-2-(E)-butenyl 4-diphosphate + H+ + NADH => Dimethylallyl diphosphate + H2O + NAD+  (cytosol)
   Genes: ispH [PP_0606]

1038. Fatty-acid-CoA thioesterase (octadecenoate)
   H2O + Octadecenoyl-CoA (n-C18:1CoA) => CoA + H+ + Octadecenoate (n-C18:1)  (cytosol)
   Genes: tesB [PP_4762]

1039. Fatty acid  CoA ligase  octadecenoate
   ATP + CoA + Octadecenoate (n-C18:1) => AMP + Octadecenoyl-CoA (n-C18:1CoA) + Diphosphate  (cytosol)
   Genes: fadD-I [PP_4549] or fadD-II [PP_4550]

1040. 3-cis-2-trans-enoyl-CoA isomerase, EC 5.3.3.8
   Octadecenoyl-CoA (n-C18:1CoA) => Trans-Octadec-2-enoyl-CoA  (cytosol)
   Genes: fadB [PP_2136]

1041. Palmitoyl Coenzyme A Hydrolase
   H2O + Vaccenyl coenzyme A => CoA + H+ + Vaccenic acid  (cytosol)
   Genes: tesB [PP_4762]

1042. Fatty-acid--CoA ligase
   ATP + CoA + Vaccenic acid => AMP + Diphosphate + Vaccenyl coenzyme A  (cytosol)
   Genes: fadD-I [PP_4549] or fadD-II [PP_4550]

1043. Fatty acid CoA thioesterase  nonanoate
   H2O + Nonanoyl CoA => CoA + H+ + Nonanoate  (cytosol)
   Genes: tesB [PP_4762]

1044. Fatty acid  CoA ligase  nonanoic acid
   ATP + CoA + Nonanoate => AMP + Nonanoyl CoA + Diphosphate  (cytosol)
   Genes: fadD-I [PP_4549] or fadD-II [PP_4550]

1045. Ferric dicitrate chelation
   2 Citrate + Iron (Fe3+) <=> Fe(III)dicitrate  (cytosol)
   Genes: PP_s0001

1046. Ferric dicitrate reductase  frxr 42
   Ferredoxin (reduced form 4:2) + 2 Fe(III)dicitrate => 4 Citrate + Ferredoxin (oxidized form 4:2) + 2 Fe2+  (cytosol)
   Genes: fpr-I [PP_1638]

1047. Ferric dicitrate reductase  frxr 22
   Ferredoxin oxided form 2Fe 2S + Fe(III)dicitrate => 2 Citrate + Ferredoxin oxided form 2Fe 2S + Fe2+  (cytosol)
   Genes: fdx [PP_0847] and fpr-II [PP_4646]

1048. Ferric dicitrate reductase  fmn
   2 Fe(III)dicitrate + Reduced FMN => 4 Citrate + 2 Fe2+ + FMN + 2 H+  (cytosol)
   Genes: fpr-I [PP_1638] or fpr-II [PP_4646]

1049. Ferric dicitrate reductase  flxr
   Fe(III)dicitrate + Flavodoxin reduced => 2 Citrate + Fe2+ + Flavodoxin semi oxidized  (cytosol)
   Genes: fpr-I [PP_1638] and PP_4628

1050. Flavodoxin reductase (NADPH)
   2 Flavodoxin semi oxidized + NADPH => 2 Flavodoxin reduced + H+ + NADP+  (cytosol)
   Genes: fpr-I [PP_1638] and PP_4628

1051. 2C-methyl-D-erythritol 2,4 cyclodiphosphate dehydratase
   2-C-methyl-D-erythritol 2,4-cyclodiphosphate + 2 Flavodoxin reduced + H+ => 2 Flavodoxin semi oxidized + 1-hydroxy-2-methyl-2-(E)-butenyl 4-diphosphate + H2O  (cytosol)
   Genes: fdxA [PP_1625] and ispG [PP_0853]

1052. 1-hydroxy-2-methyl-2-(E)-butenyl 4-diphosphate reductase (ipdp), EC 1.17.1.2
   1-hydroxy-2-methyl-2-(E)-butenyl 4-diphosphate + H+ + NADH => H2O + Isopentenyl diphosphate + NAD+  (cytosol)
   Genes: ispH [PP_0606]

1053. Undecaprenyl diphosphate synthase, EC 2.5.1.31
   Farnesyl diphosphate + 8 Isopentenyl diphosphate => 8 Diphosphate + Undecaprenyl diphosphate  (cytosol)
   Genes: uppS [PP_1595]

1054. Undecaprenyl-diphosphatase
   H2O + Undecaprenyl diphosphate => H+ + Phosphate + Undecaprenyl phosphate  (cytosol)
   Genes: uppP [PP_2862]

1055. Undecaprenol phosphate galactosephosphotransferase
   Undecaprenyl phosphate + UDPgalactose => Undecaprenyl diphosphate galactose + UMP  (cytosol)
   Genes: wbpL [PP_1804]